Imiquimod
Homo sapiens, Comparative Toxicogenomics Database, MeSH D000077271

Imiquimod results in increased secretion of protein:
- CCL2, CXCL8, IL2, IL4, TGFB1 (PMID 34740670)
- IL1B (PMID 18403674)
- IL6 (PMID 31383729)

Imiquimod results in increased activity of protein:
- CASP1 (PMID 31383729)
- CASP3 (PMID 12902443)
- TYR (PMID 38760990)

Imiquimod results in decreased phosphorylation of protein:
- MAPK1, MAPK3 (PMID 20033192)

Imiquimod results in increased phosphorylation of protein:
- AKT1 (PMID 24990399)

Imiquimod results in decreased expression of protein:
- BCL2 (PMID 20033192)

Imiquimod results in increased cleavage of protein:
- CASP3 (PMID 20033192)

Imiquimod results in decreased expression of:
- FGF2 (PMID 16368197)

Imiquimod results in increased expression of mRNA:
- IL1B (PMID 31383729)

Interactions in context:
- Dronabinol inhibits the reaction [Imiquimod results in increased activity of CASP1 protein] (PMID 31383729)
- [Dronabinol inhibits the reaction [Imiquimod results in increased activity of CASP1 protein]] which affects the localization of IL1B protein (PMID 31383729)
- [Pam(3)CSK(4) peptide co-treated with Antigens, Bacterial co-treated with Poly I-C co-treated with Lipopolysaccharides co-treated with FSL-1 lipoprotein, synthetic co-treated with Imiquimod co-treated with Polyribonucleotides co-treated with ProMune] results in increased expression of CXCL10 protein (PMID 28655636)
- Particulate Matter inhibits the reaction [[Pam(3)CSK(4) peptide co-treated with Antigens, Bacterial co-treated with Poly I-C co-treated with Lipopolysaccharides co-treated with FSL-1 lipoprotein, synthetic co-treated with Imiquimod co-treated with Polyribonucleotides co-treated with ProMune] results in increased expression of CXCL10 protein] (PMID 28655636)
- Vehicle Emissions inhibits the reaction [[Pam(3)CSK(4) peptide co-treated with Antigens, Bacterial co-treated with Poly I-C co-treated with Lipopolysaccharides co-treated with FSL-1 lipoprotein, synthetic co-treated with Imiquimod co-treated with Polyribonucleotides co-treated with ProMune] results in increased expression of CXCL10 protein] (PMID 28655636)
- CYP1A1 protein results in increased chemical synthesis of Imiquimod metabolite (PMID 31111189)
- CYP1A1 protein results in increased metabolism of Imiquimod (PMID 31111189)
- [CYP1A1 protein results in increased metabolism of Imiquimod] which results in increased chemical synthesis of Imiquimod metabolite (PMID 31111189)
- CYP1A2 protein results in increased chemical synthesis of Imiquimod metabolite (PMID 31111189)
- CYP1A2 protein results in increased metabolism of Imiquimod (PMID 31111189)
- [CYP1A2 protein results in increased metabolism of Imiquimod] which results in increased chemical synthesis of Imiquimod metabolite (PMID 31111189)
- CYP2C19 protein results in increased metabolism of Imiquimod (PMID 31111189)
- CYP2D6 protein results in increased metabolism of Imiquimod (PMID 31111189)
- [Hydroxychloroquine co-treated with Imiquimod] results in increased secretion of IL10 protein (PMID 31082466)
- Cannabidiol inhibits the reaction [Imiquimod results in increased secretion of IL1B protein] (PMID 34740670)
- Dronabinol inhibits the reaction [Imiquimod results in increased expression of IL1B mRNA] (PMID 31383729)
- Dronabinol inhibits the reaction [Imiquimod results in increased secretion of IL1B protein] (PMID 31383729)
- JHW 015 inhibits the reaction [Imiquimod results in increased secretion of IL1B protein] (PMID 31383729)
- Cannabidiol promotes the reaction [Imiquimod results in increased secretion of IL6 protein] (PMID 34740670)
- [Hydroxychloroquine co-treated with Imiquimod] results in increased secretion of IL6 protein (PMID 31082466)
- Imiquimod inhibits the reaction [SLC47A1 protein results in increased uptake of 1-Methyl-4-phenylpyridinium] (PMID 22419765)
- Imiquimod inhibits the reaction [SLC47A2 protein results in increased uptake of 1-Methyl-4-phenylpyridinium] (PMID 22419765)
- Cannabidiol promotes the reaction [Imiquimod results in increased secretion of TNF protein] (PMID 34740670)

Effects on cell and tissue processes:
- ATG5 mRNA affects the reaction [Imiquimod results in increased apoptotic process], in Skin, Cell Line, Tumor (PMID 20426785)
- BECN1 mRNA affects the reaction [Imiquimod results in increased apoptotic process], in Skin, Cell Line, Tumor (PMID 20426785)
- CASP10 protein affects the reaction [Imiquimod results in increased apoptotic process], in Skin, Cell Line, Tumor (PMID 12902443)
- CASP3 protein affects the reaction [Imiquimod results in increased apoptotic process], in Skin, Cell Line, Tumor (PMID 12902443)
- CASP8 protein affects the reaction [Imiquimod results in increased apoptotic process], in Skin, Cell Line, Tumor (PMID 12902443)
- CASP9 protein affects the reaction [Imiquimod results in increased apoptotic process], in Skin, Cell Line, Tumor (PMID 12902443)
- [Dronabinol co-treated with Imiquimod] affects apoptotic process, in Monocytes, Cells, Cultured (PMID 31383729)
- Imiquimod results in increased apoptotic process, in Skin, Cell Line, Tumor (PMID 12902443, 20426785)
- Imiquimod results in increased apoptotic process, in Skin (PMID 12902443)
- Imiquimod results in increased apoptotic process, in Foreskin, Melanocytes, Cells, Cultured (PMID 20033192)
- Dronabinol affects the reaction [[Imiquimod co-treated with IL1B protein] results in increased astrocyte activation], in Astrocytes, Cells, Cultured (PMID 31383729)
- [Imiquimod co-treated with IL1B protein] results in increased astrocyte activation, in Astrocytes, Cells, Cultured (PMID 31383729)
- ATG5 mRNA affects the reaction [Imiquimod results in increased autophagy], in Skin, Cell Line, Tumor (PMID 20426785)
- BECN1 mRNA affects the reaction [Imiquimod results in increased autophagy], in Skin, Cell Line, Tumor (PMID 20426785)
- Imiquimod results in increased autophagy, in Caco-2 Cells (PMID 19527683)
- Imiquimod results in increased autophagy, in Skin, Cell Line, Tumor (PMID 20426785)
- Imiquimod results in increased cellular metabolic process, in Liver, Cell Line, Tumor (PMID 24990399)
- [bufalin affects heterocycle metabolic process] which results in decreased abundance of Imiquimod, in A549 Cells (PMID 36924737)
- Imiquimod results in increased interleukin-12 production, in Monocytes (PMID 34740670)
- Imiquimod affects MAPK cascade, in Foreskin, Melanocytes, Cells, Cultured (PMID 20033192)
- Imiquimod results in increased monocyte activation, in Monocytes, Cells, Cultured (PMID 31383729)
- Imiquimod results in increased positive regulation of apoptotic process, in Placenta (PMID 31082466)
- Imiquimod inhibits the reaction [Histamine results in increased positive regulation of cytosolic calcium ion concentration], in Lung, Myocytes, Smooth Muscle, Cells, Cultured (PMID 27084847)
- Imiquimod results in increased release of sequestered calcium ion into cytosol by endoplasmic reticulum, in Lung, Myocytes, Smooth Muscle, Cells, Cultured (PMID 27084847)
